octanoyl-AMP (cpd39060) in ModelSEED biochemistry

formula C18H27N5O8P, charge -1; SMILES CCCCCCCC(=O)OP(=O)([O-])OC[C@H]1O[C@@H](n2cnc3c(N)ncnc32)[C@H](O)[C@@H]1O; InChIKey AJYSFZDSJUTHRW-XKLVTHTNSA-M

Synonyms: C8-AMP(1-); caprilate-(1-); caprylate-AMP(1-)

ChEBI 156260

Formed in:
- ATP + H+ + octanoate <=> PPi + octanoyl-AMP (rxn55765)
Consumed in:
- ACP + octanoyl-AMP <=> AMP + H+ + Octanoyl-ACP (rxn55766)